A lipid-related gene of Arabidopsis thaliana (LIPID MAPS Proteome Database).

GO function: ATP binding (IEA); protein serine/threonine kinase activity (IEA)
Domains: Pleckstrin homology-like domain; Protein kinase domain; Protein kinase-like domain; Serine/threonine-protein kinase, active site; Serine/threonine/dual specificity protein kinase, catalytic domain

Name of this entry: PDK1, ["3'-phosphoinositide-dependent protein kinase 1"] (Arabidopsis thaliana).